# References for The ATP-binding Cassette (ABC) Superfamily (TC 3.A.1) (part 1 of 3)

Abele, R. and R. Tampé. (1999). Function of the transport complex TAP in cellular immune recognition. Biochim. Biophys. Acta. 1461: 405-419.
Agarwal, S., D.W. Hunnicutt, and M.J. McBride. (1997). Cloning and characterization of the Flavobacterium johnsoniae (Cytophaga johnsonae) gliding motility gene, gldA. Proc. Natl. Acad. Sci. USA 94: 12139-12144.
Aguilar-Bryan, L. and J. Bryan. (1999). Molecular biology of adenosine triphosphate-sensitive potassium channels. Endocr Rev 20: 101-135.
Agustiandari, H., J. Lubelski, H.B. van den Berg van Saparoea, O.P. Kuipers, and A.J. Driessen. (2008). LmrR is a transcriptional repressor of expression of the multidrug ABC transporter LmrCD in Lactococcus lactis. J. Bacteriol. 190: 759-763.
Akabas, M.H. (2000). Cystic fibrosis transmembrane conductance regulator. Structure and function of an epithelial chloride channel. J. Biol. Chem. 275: 3729-3732.
Akatsuka, H., E. Kawai, K. Omori, and T. Shibatani. (1995). The three genes lipB, lipC, and lipD involved in the extracellular secretion of the Serratia marcescens lipase which lacks an N-terminal signal peptide. J. Bacteriol. 177: 6381-6389.
Alloing, G., I. Travers, B. Sagot, D. Le Rudulier, and L. Dupont. (2006). Proline betaine uptake in Sinorhizobium meliloti: Characterization of Prb, an opp-like ABC transporter regulated by both proline betaine and salinity stress. J. Bacteriol. 188: 6308-6317.
Ammendola, S., P. Pasquali, C. Pistoia, P. Petrucci, P. Petrarca, G. Rotilio, and A. Battistoni. (2007). High-affinity Zn2+ uptake system ZnuABC is required for bacterial zinc homeostasis in intracellular environments and contributes to the virulence of Salmonella enterica. Infect. Immun. 75: 5867-5876.
Anderson, D.S., P. Adhikari, A.J. Nowalk, C.Y. Chen, and T.A. Mietzner. (2004). The hFbpABC transporter from Haemophilus influenzae functions as a binding-protein-dependent ABC transporter with high specificity and affinity for ferric iron. J. Bacteriol. 186: 6220-6229.
Andrade, A.C., G. Del Sorbo, J.G. Van Nistelrooy, and M.A. Waard. (2000). The ABC transporter AtrB from Aspergillus nidulans mediates resistance to all major classes of fungicides and some natural toxic compounds. Microbiology 146(Pt8): 1987-1997.
Andreesen, J.R. and K. Makdessi. (2008). Tungsten, the surprisingly positively acting heavy metal element for prokaryotes. Ann. N.Y. Acad. Sci. 1125: 215-229.
Anjard, C., W.F. Loomis, and. (2002). Evolutionary analyses of ABC transporters of Dictyostelium discoideum. Eukaryot. Cell. 1: 643-652.
Aranda, R., 4th, C.E. Worley, M. Liu, E. Bitto, M.S. Cates, J.S. Olson, B. Lei, and G.N. Phillips, Jr. (2007). Bis-methionyl coordination in the crystal structure of the heme-binding domain of the streptococcal cell surface protein Shp. J. Mol. Biol. 374: 374-383.
Arends, S.J., R.J. Kustusch, and D.S. Weiss. (2009). ATP-binding site lesions in FtsE impair cell division. J. Bacteriol. 191: 3772-3784.
Assaraf, Y.G. The role of multidrug resistance efflux transporters in antifolate resistance and folate homeostasis. Drug Resist Updat 9: 227-246.
Assaraf, Y.G., I. Ifergan, W.N. Kadry, and R.Y. Pinter. (2006). Computer modelling of antifolate inhibition of folate metabolism using hybrid functional petri nets. J Theor Biol 240: 637-647.
Awram, P. and J. Smit. (1998). The Caulobacter crescentus paracrystalline S-layer protein is secreted by an ABC transporter (type I) secretion apparatus. J. Bacteriol. 180: 3062-3069.
Börnke, F., M. Hajirezaei, and U. Sonnewald. (2001). Cloning and characterization of the gene cluster for palatinose metabolism from the phytopathogenic bacterium Erwinia rhapontici. J. Bacteriol. 183: 2425-2430.
Balzi, E., M. Wang, S. Leterme, L. Van Dyck, and A. Goffeau. (1994). PDR5, a novel yeast multidrug resistance conferring transporter controlled by the transcription regulator PDR1. J. Biol. Chem. 269: 2206-2214.
Ban, N., Y. Matsumura, H. Sakai, Y. Takanezawa, M. Sasaki, H. Arai, and N. Inagaki. (2007). ABCA3 as a lipid transporter in pulmonary surfactant biogenesis. J. Biol. Chem. 282: 9628-9634.
Barona-Gómez, F., S. Lautru, F.X. Francou, P. Leblond, J.L. Pernodet, and G.L. Challis. (2006). Multiple biosynthetic and uptake systems mediate siderophore-dependent iron acquisition in Streptomyces coelicolor A3(2) and Streptomyces ambofaciens ATCC 23877. Microbiology 152: 3355-3366.
Barrangou, R., E. Altermann, R. Hutkins, R. Cano, and T.R. Klaenhammer. (2003). Functional and comparative genomic analyses of an operon involved in fructooligosaccharide utilization by Lactobacillus acidophilus. Proc. Natl. Acad. Sci. USA 100: 8957-8962.
Bartsevich, V.V. and H.B. Pakrasi. (1999). Membrane topology of MntB, the transmembrane protein component of an ABC transporter system for manganese in the cyanobacterium Synechocystis sp. strain PCC 6803. J. Bacteriol. 181: 3591-3593.
Basso, L.R., Jr, C.E. Gast, Y. Mao, and B. Wong. (2010). Fluconazole transport into Candida albicans secretory vesicles by the membrane proteins Cdr1p, Cdr2p and Mdr1p. Eukaryot. Cell. [Epub: Ahead of Print]
Bauer, B.E., H. Wolfger, and K. Kuchler. (1999). Inventory and function of yeast ABC proteins: about sex, stress, pleiotropic drug and heavy metal resistance. Biochim. Biophys. Acta. 1461: 217-236.
Bearden, S.W. and R.D. Perry. (1999). The Yfe system of Yersinia pestis transports iron and manganese and is required for full virulence of plague. Mol. Microbiol. 32: 403-414.
Beasley, F.C., E.D. Vinés, J.C. Grigg, Q. Zheng, S. Liu, G.A. Lajoie, M.E. Murphy, and D.E. Heinrichs. (2009). Characterization of staphyloferrin A biosynthetic and transport mutants in Staphylococcus aureus. Mol. Microbiol. 72: 947-963.
Becker, P., R. Hakenbeck, and B. Henrich. (2009). An ABC transporter of Streptococcus pneumoniae involved in susceptibility to vancoresmycin and bacitracin. Antimicrob. Agents Chemother. 53: 2034-2041.
Beckers, G., A.K. Bendt, R. Krämer, and A. Burkovski. (2004). Molecular identification of the urea uptake system and transcriptional analysis of urea transporter- and urease-encoding genes in Corynebacterium glutamicum. J. Bacteriol. 186: 7645-7652.
Bellamy, W.T. (1996). P-glycoproteins and multidrug resistance. Annu Rev Pharmacol Toxicol 36: 161-183.
Bernard, R., A. Guiseppi, M. Chippaux, M. Foglino, and F. Denizot. (2007). Resistance to bacitracin in Bacillus subtilis: unexpected requirement of the BceAB ABC transporter in the control of expression of its own structural genes. J. Bacteriol. 189: 8636-8642.
Berntsson, R.P., M.K. Doeven, F. Fusetti, R.H. Duurkens, D. Sengupta, S.J. Marrink, A.M. Thunnissen, B. Poolman, and D.J. Slotboom. (2009). The structural basis for peptide selection by the transport receptor OppA. EMBO. J. 28: 1332-1340.
Berntsson, R.P., S.H. Smits, L. Schmitt, D.J. Slotboom, and B. Poolman. (2010). A structural classification of substrate-binding proteins. FEBS Lett. [Epub: Ahead of Print]
Bevers, L.E., P.L. Hagedoorn, G.C. Krijger, and W.R. Hagen. (2006). Tungsten transport protein A (WtpA) in Pyrococcus furiosus: the first member of a new class of tungstate and molybdate transporters. J. Bacteriol. 188: 6498-6505.
Bieler, S., F. Silva, C. Soto, and D. Belin. (2006). Bactericidal activity of both secreted and nonsecreted microcin E492 requires the mannose permease. J. Bacteriol. 188: 7049-7061.
Biemans-Oldehinkel, E. and B. Poolman. (2003). On the role of the two extracytoplasmic substrate-binding domains in the ABC transporter OpuA. EMBO. J. 22: 5983-5993.
Biemans-Oldehinkel, E., N.A. Mahmood, and B. Poolman. (2006). A sensor for intracellular ionic strength. Proc. Natl. Acad. Sci. USA 103: 10624-10629.
Binet, R., S. Létoffé, J.M. Ghigo, P. Delepelaire, and C. Wandersman. (1997). Protein secretion by Gram-negative bacterial ABC exporters--a review. Gene 192: 7-11.
Bird, D., F. Beisson, A. Brigham, J. Shin, S. Greer, R. Jetter, L. Kunst, X. Wu, A. Yephremov, and L. Samuels. (2007). Characterization of Arabidopsis ABCG11/WBC11, an ATP binding cassette (ABC) transporter that is required for cuticular lipid secretion. Plant J. 52: 485-498.
Borst, P. and R.O. Elferink. (2002). Mammalian ABC transporters in health and disease. Annu. Rev. Biochem. 71: 537-592.
Borst, P., R. Evers, M. Kool, and J. Wijnholds. (1999). The multidrug resistance protein family. Biochim. Biophys. Acta. 1461: 347-357.
BoseDasgupta, S., A. Ganguly, A. Roy, T. Mukherjee, and H.K. Majumder. (2008). A novel ATP-binding cassette transporter, ABCG6 is involved in chemoresistance of Leishmania. Mol Biochem Parasitol 158: 176-188.
Bossé, J.T., H.D. Gilmour, and J.I. MacInnes. (2001). Novel genes affecting urease acivity in Actinobacillus pleuropneumoniae. J. Bacteriol. 183: 1242-1247.
Bouchard, R., A. Bailly, J.J. Blakeslee, S.C. Oehring, V. Vincenzetti, O.R. Lee, I. Paponov, K. Palme, S. Mancuso, A.S. Murphy, B. Schulz, and M. Geisler. (2006). Immunophilin-like TWISTED DWARF1 modulates auxin efflux activities of Arabidopsis P-glycoproteins. J. Biol. Chem. 281: 30603-30612.
Braibant, M., P. Gilot, and J. Content. (2000). The ATP binding cassette (ABC) transport systems of Mycobacterium tuberculosis. FEMS Microbiol. Rev. 24: 449-467.
Braun, V. and C. Herrmann. (2007). Docking of the periplasmic FecB binding protein to the FecCD transmembrane proteins in the ferric citrate transport system of Escherichia coli. J. Bacteriol. 189: 6913-6918.
Breedveld, P., D. Pluim, G. Cipriani, F. Dahlhaus, M.A. van Eijndhoven, C.J. de Wolf, A. Kuil, J.H. Beijnen, G.L. Scheffer, G. Jansen, P. Borst, and J.H. Schellens. (2007). The effect of low pH on breast cancer resistance protein (ABCG2)-mediated transport of methotrexate, 7-hydroxymethotrexate, methotrexate diglutamate, folic acid, mitoxantrone, topotecan, and resveratrol in in vitro drug transport models. Mol Pharmacol 71: 240-249.
Brem, D., C. Pelludat, A. Rakin, C.A. Jacobi, and J. Heesemann. (2001). Functional analysis of yersiniabactin transport genes of Yersinia enterocolitica. Microbiology 147: 1115-1127.
Brickman, T.J., C.K. Vanderpool, and S.K. Armstrong. (2006). Heme transport contributes to in vivo fitness of Bordetella pertussis during primary infection in mice. Infect. Immun. 74: 1741-1744.
Bryan, J. and L. Aguilar-Bryan. (1999). Sulfonylurea receptors: ABC transporters that regulate ATP-sensitive K+ channels. Biochim. Biophys. Acta. 1461: 285-303.
Burguière, P., J. Fert, I. Guillouard, S. Auger, A. Danchin, and I. Martin-Verstraete. (2005). Regulation of the Bacillus subtilis ytmI operon, involved in sulfur metabolism. J. Bacteriol. 187: 6019-6030.
Burguière, P., S. Auger, M.F. Hullo, A. Danchin, and I. Martin-Verstraete. (2004). Three different systems participate in L-cystine uptake in Bacillus subtilis. J. Bacteriol. 186: 4875-4884.
Burkhard, K.A. and A. Wilks. (2008). Functional characterization of the Shigella dysenteriae heme ABC transporter. Biochemistry 47: 7977-7979.
Butcher, B.G. and J.D. Helmann. (2006). Identification of Bacillus subtilis sigma-dependent genes that provide intrinsic resistance to antimicrobial compounds produced by Bacilli. Mol. Microbiol. 60: 765-782.
Butcher, B.G., Y.P. Lin, and J.D. Helmann. (2007). The yydFGHIJ operon of Bacillus subtilis encodes a peptide that induces the LiaRS two-component system. J. Bacteriol. 189: 8616-8625.
Cai, S.Y., L. Wang, N. Ballatori, and J.L. Boyer. (2001). Bile salt export pump is highly conserved during vertebrate evolution and its expression is inhibited by PFIC type II mutations. Am. J. Physiol. Gastrointest Liver Physiol 281: G316-322.
Castanys-Muñoz, E., N. Alder-Baerens, T. Pomorski, F. Gamarro, and S. Castanys. (2007). A novel ATP-binding cassette transporter from Leishmania is involved in transport of phosphatidylcholine analogues and resistance to alkyl-phospholipids. Mol. Microbiol. 64: 1141-1153.
Chan, Y.K., W.A. McCormick, and R.J. Watson. (1997). A new nos gene downstream from nosDFY is essential for dissimilatory reduction of nitrous oxide by Rhizobium (Sinorhizobium) meliloti. Microbiology 143(Pt8): 2817-2824.
Chang, G. (2003). Structure of MsbA from Vibrio cholera: a multidrug resistance ABC transporter homolog in a closed conformation. J. Mol. Biol. 330: 419-430.
Chang, G. and C.B. Roth. (2001). Structure of MsbA from E. coli: a homolog of the multidrug resistance ATP binding cassette (ABC) transporters. Science 293: 1793-1800.
Chang, G., C.B. Roth, C.L. Reyes, O. Pornillos, Y.J. Chen, and A.P. Chen. (2006). Retraction. Science 314: 1875.
Chang, H.K., J.J. Dennis, and G.J. Zylstra. (2009). Involvement of Two Transport Systems and a Specific Porin in the Uptake of Phthalate by Burkholderia spp. J. Bacteriol. [Epub: Ahead of Print]
Chater, K.F. and S. Horinouchi. (2003). Signalling early developmental events in two highly diverged Streptomyces species. Mol. Microbiol. 48: 9-15.
Chen, C. and G.A. Beattie. (2007). Characterization of the osmoprotectant transporter OpuC from Pseudomonas syringae and demonstration that cystathionine-β-synthase domains are required for its osmoregulatory function. J. Bacteriol. 189: 6901-6912.
Chen, C., A.A. Malek, M.J. Wargo, D.A. Hogan, and G.A. Beattie. (2010). The ATP-binding cassette transporter Cbc (choline/betaine/carnitine) recruits multiple substrate-binding proteins with strong specificity for distinct quaternary ammonium compounds. Mol. Microbiol. 75: 29-45.
Chen, Q., Y. Yang, L. Li, and J.T. Zhang. (2006). The amino terminus of the human multidrug resistance transporter ABCC1 has a U-shaped folding with a gating function. J. Biol. Chem. 281: 31152-31163.
Chen, S., R. Sánchez-Fernández, E.R. Lyver, A. Dancis, and P.A. Rea. (2007). Functional characterization of AtATM1, AtATM2, and AtATM3, a subfamily of Arabidopsis half-molecule ATP-binding cassette transporters implicated in iron homeostasis. J. Biol. Chem. 282: 21561-21571.
Chen, Y.Y. and R.A. Burne. (2003). Identification and characterization of the nickel uptake system for urease biogenesis in Streptococcus salivarius 57.I. J. Bacteriol. 185: 6773-6779.
Cheng, J., A.A. Guffanti, and T.A. Krulwich. (1997). A two-gene ABC-type transport system that extrudes Na+ in Bacillus subtilis is induced by ethanol or protonophore. Mol. Microbiol. 23: 1107-1120.
Cheong, N., H. Zhang, M. Madesh, M. Zhao, K. Yu, C. Dodia, A.B. Fisher, R.C. Savani, and H. Shuman. (2007). ABCA3 is critical for lamellar body biogenesis in vivo. J. Biol. Chem. 282: 23811-23817.
Chevance, F.F., M. Erhardt, C. Lengsfeld, S.J. Lee, and W. Boos. (2006). Mlc of Thermus thermophilus: a glucose-specific regulator for a glucose/mannose ABC transporter in the absence of the phosphotransferase system. J. Bacteriol. 188: 6561-6571.
Chow, V., G. Nong, and J.F. Preston. (2007). Structure, function, and regulation of the aldouronate utilization gene cluster from Paenibacillus sp. strain JDR-2. J. Bacteriol. 189: 8863-8870.
Christensen, O., E.M. Harvat, L. Thöny-Meyer, S.J. Ferguson, and J.M. Stevens. (2007). Loss of ATP hydrolysis activity by CcmAB results in loss of c-type cytochrome synthesis and incomplete processing of CcmE. FEBS J. 274: 2322-2332.
Conners, S.B., C.I. Montero, D.A. Comfort, K.R. Shockley, M.R. Johnson, S.R. Chhabra, and R.M. Kelly. (2005). An expression-driven approach to the prediction of carbohydrate transport and utilization regulons in the hyperthermophilic bacterium Thermotoga maritima. J. Bacteriol. 187: 7267-7282.
Crouch, M.L., M. Castor, J.E. Karlinsey, T. Kalhorn, and F.C. Fang. (2008). Biosynthesis and IroC-dependent export of the siderophore salmochelin are essential for virulence of Salmonella enterica serovar Typhimurium. Mol. Microbiol. 67: 971-983.
Cruz-Ramos, H., G.M. Cook, G. Wu, M.W. Cleeter, and R.K. Poole. (2004). Membrane topology and mutational analysis of Escherichia coli CydDC, an ABC-type cysteine exporter required for cytochrome assembly. Microbiology 150: 3415-3427.
Csanády, L., P. Vergani, and D.C. Gadsby. (2010). Strict coupling between CFTR's catalytic cycle and gating of its Cl- ion pore revealed by distributions of open channel burst durations. Proc. Natl. Acad. Sci. USA 107: 1241-1246.
Cuthbertson, L., M.S. Kimber, and C. Whitfield. (2007). Substrate binding by a bacterial ABC transporter involved in polysaccharide export. Proc. Natl. Acad. Sci. USA 104: 19529-19534.
Dalton, T.L., J.T. Collins, T.C. Barnett, and J.R. Scott. (2006). RscA, a member of the MDR1 family of transporters, is repressed by CovR and required for growth of Streptococcus pyogenes under heat stress. J. Bacteriol. 188: 77-85.
Danilchanka, O., C. Mailaender, and M. Niederweis. (2008). Identification of a novel multidrug efflux pump of Mycobacterium tuberculosis. Antimicrob. Agents Chemother. 52: 2503-2511.
Dassa, E. and P. Bouige. The ABC of ABCS: a phylogenetic and functional classification of ABC systems in living organisms. Res. Microbiol. 152: 211-229.
Davidson, A.L. and P.C. Maloney. (2007). ABC transporters: how small machines do a big job. Trends Microbiol. 15: 448-455.
Davies, B.W. and G.C. Walker. (2007). Disruption of sitA compromises Sinorhizobium meliloti for manganese uptake required for protection against oxidative stress. J. Bacteriol. 189: 2101-2109.
Dawson, R.J. and K.P. Locher. (2006). Structure of a bacterial multidrug ABC transporter. Nature 443: 180-185.
De Costa, D.M., K. Suzuki, and K. Yoshida. (2003). Structural and functional analysis of a putative gene cluster for palatinose transport on the linear chromosome of Agrobacterium tumefaciens MAFF301001. J. Bacteriol. 185: 2369-2373.
de Wet, H., M.G. Rees, K. Shimomura, J. Aittoniemi, A.M. Patch, S.E. Flanagan, S. Ellard, A.T. Hattersley, M.S. Sansom, and F.M. Ashcroft. (2007). Increased ATPase activity produced by mutations at arginine-1380 in nucleotide-binding domain 2 of ABCC8 causes neonatal diabetes. Proc. Natl. Acad. Sci. USA 104: 18988-18992.
Dean, M. and R. Allikmets. (2001). Complete characterization of the human ABC gene family. J. Bioenerg. Biomembr. 33: 475-479.
Decottignies, A. and A. Goffeau. (1997). Complete inventory of the yeast ABC proteins. Nat. Genet. 15: 137-145.
Deeley, R.G., C. Westlake, and S.P. Cole. (2006). Transmembrane transport of endo- and xenobiotics by mammalian ATP-binding cassette multidrug resistance proteins. Physiol. Rev. 86: 849-899.
Deka, R.K., C.A. Brautigam, X.F. Yang, J.S. Blevins, M. Machius, D.R. Tomchick, and M.V. Norgard. (2006). The PnrA (Tp0319; TmpC) lipoprotein represents a new family of bacterial purine nucleoside receptor encoded within an ATP-binding cassette (ABC)-like operon in Treponema pallidum. J. Biol. Chem. 281: 8072-8081.
del Castillo, T., E. Duque, and J.L. Ramos. (2008). A set of activators and repressors control peripheral glucose pathways in Pseudomonas putida to yield a common central intermediate. J. Bacteriol. 190: 2331-2339.
Delgado, M.A., P.A. Vincent, R.N. Farías, and R.A. Salomón. (2005). YojI of Escherichia coli functions as a microcin J25 efflux pump. J. Bacteriol. 187: 3465-3470.
Demirel, O., Z. Waibler, U. Kalinke, F. Grünebach, S. Appel, P. Brossart, A. Hasilik, R. Tampé, and R. Abele. (2007). Identification of a lysosomal peptide transport system induced during dendritic cell development. J. Biol. Chem. 282: 37836-37843.
Diederichs, K., J. Diez, G. Greller, C. Müller, J. Breed, C. Schnell, C. Vonrhein, W. Boos, and W. Welte. (2000). Crystal structure of MalK, the ATPase subunit of the trehalose/maltose ABC transporter of the archaeon Thermococcus litoralis. EMBO. J. 19: 5951-5961.
Dietrich, D., H. Schmuths, C.d.e.M. Lousa, J.M. Baldwin, S.A. Baldwin, A. Baker, F.L. Theodoulou, and M.J. Holdsworth. (2009). Mutations in the Arabidopsis peroxisomal ABC transporter COMATOSE allow differentiation between multiple functions in planta: insights from an allelic series. Mol. Biol. Cell 20: 530-543.
Dintilhac, A., G. Alloing, C. Granadel, and J.P. Claverys. (1997). Competence and virulence of Streptococcus pneumoniae: Adc and PsaA mutants exhibit a requirement for Zn and Mn resulting from inactivation of putative ABC metal permeases. Mol. Microbiol. 25: 727-739.
Doerrler, W.T., M.C. Reedy, and C.R. Raetz. (2001). An Escherichia coli mutant defective in lipid export. J. Biol. Chem. 276: 11461-11464.
Doeven, M.K., G. van den Bogaart, V. Krasnikov, and B. Poolman. (2008). Probing receptor-translocator interactions in the oligopeptide ABC transporter by fluorescence correlation spectroscopy. Biophys. J. 94: 3956-3965.
Doeven, M.K., R. Abele, R. Tampé, and B. Poolman. (2004). The binding specificity of OppA determines the selectivity of the oligopeptide ATP-binding cassette transporter. J. Biol. Chem. 279: 32301-32307.
Domenech, P., H. Kobayashi, K. LeVier, G.C. Walker, and C.E. Barry, 3rd. (2009). BacA, an ABC transporter involved in maintenance of chronic murine infections with Mycobacterium tuberculosis. J. Bacteriol. 191: 477-485.
Duanmu, D., A.R. Miller, K.M. Horken, D.P. Weeks, and M.H. Spalding. (2009). Knockdown of limiting-CO2-induced gene HLA3 decreases HCO3- transport and photosynthetic Ci affinity in Chlamydomonas reinhardtii. Proc. Natl. Acad. Sci. USA 106: 5990-5995.
Dugourd, D., C. Martin, C.R. Rioux, M. Jacques, and J. Harel. (1999). Characterization of a periplasmic ATP-binding cassette iron import system of Brachyspira (Serpulina) hyodysenteriae. J. Bacteriol. 181: 6948-6957.
Dupont, L., I. Garcia, M.C. Poggi, G. Alloing, K. Mandon, and D. Le Rudulier. (2004). The Sinorhizobium meliloti ABC transporter Cho is highly specific for choline and expressed in bacteroids from Medicago sativa nodules. J. Bacteriol. 186: 5988-5996.
Eckford, P.D. and F.J. Sharom. (2010). The reconstituted Escherichia coli MsbA protein displays lipid flippase activity. Biochem. J. [Epub: Ahead of Print]
Elferink, M.G., S.V. Albers, W.N. Konings, and A.J. Driessen. (2001). Sugar transport in Sulfolobus solfataricus is mediated by two families of binding protein-dependent ABC transporters. Mol. Microbiol. 39: 1494-1503.
Endo, R., Y. Ohtsubo, M. Tsuda, and Y. Nagata. (2007). Identification and characterization of genes encoding a putative ABC-type transporter essential for utilization of γ-hexachlorocyclohexane in Sphingobium japonicum UT26. J. Bacteriol. 189: 3712-3720.
Engelen, M., R. Ofman, P.A. Mooijer, B.T. Poll-The, R.J. Wanders, and S. Kemp. (2008). Cholesterol-deprivation increases mono-unsaturated very long-chain fatty acids in skin fibroblasts from patients with X-linked adrenoleukodystrophy. Biochim. Biophys. Acta. 1781: 105-111.
Espinasse, S., M. Gohar, D. Lereclus, and V. Sanchis. (2002). An ABC transporter from Bacillus thuringiensis is essential for β-exotoxin I production. J. Bacteriol. 184: 5848-5854.
Eswarappa, S.M., K.K. Panguluri, M. Hensel, and D. Chakravortty. (2008). The yejABEF operon of Salmonella confers resistance to antimicrobial peptides and contributes to its virulence. Microbiology 154: 666-678.
Falcón-Pérez, J.M., M.J. Mazón, J. Molano, and P. Eraso. (1999). Functional domain analysis of the yeast ABC transporter Ycf1p by site-directed mutagenesis. J. Biol. Chem. 274: 23584-23590.
Fath, M.J. and R. Kolter. (1993). ABC transporters: bacterial exporters. Microbiol Rev 57: 995-1017.
Feissner, R.E., C.L. Richard-Fogal, E.R. Frawley, and R.G. Kranz. (2006). ABC transporter-mediated release of a haem chaperone allows cytochrome c biogenesis. Mol. Microbiol. 61: 219-231.
Feng, L., S.N. Senchenkova, J. Yang, A.S. Shashkov, J. Tao, H. Guo, J. Cheng, Y. Ren, Y.A. Knirel, P.R. Reeves, and L. Wang. (2004). Synthesis of the heteropolysaccharide O antigen of Escherichia coli O52 requires an ABC transporter: structural and genetic evidence. J. Bacteriol. 186: 4510-4519.
Fetherston, J.D., V.J. Bertolino, and R.D. Perry. (1999). YbtP and YbtQ: two ABC transporters required for iron uptake in Yersinia pestis. Mol. Microbiol. 32: 289-299.
Fiedler, G., M. Arnold, S. Hannus, and I. Maldener. (1998). The DevBCA exporter is essential for envelope formation in heterocysts of the cyanobacterium Anabaena sp. strain PCC 7120. Mol. Microbiol. 27: 1193-1202.
Fiedler, G., M. Pajatsch, and A. Böck. (1996). Genetics of a novel starch utilisation pathway present in Klebsiella oxytoca. J. Mol. Biol. 256: 279-291.
Francis, G.A., M. Tsujita, and T.L. Terry. (1999). Apolipoprotein AI efficiently binds to and mediates cholesterol and phospholipid efflux from human but not rat aortic smooth muscle cells. Biochemistry 38: 16315-16322.
Frelet-Barrand, A., H.U. Kolukisaoglu, S. Plaza, M. Rüffer, L. Azevedo, S. Hörtensteiner, K. Marinova, B. Weder, B. Schulz, and M. Klein. (2008). Comparative mutant analysis of Arabidopsis ABCC-type ABC transporters: AtMRP2 contributes to detoxification, vacuolar organic anion transport and chlorophyll degradation. Plant Cell Physiol. 49: 557-569.
Gaballa, A. and J.D. Helmann. (2007). Substrate induction of siderophore transport in Bacillus subtilis mediated by a novel one-component regulator. Mol. Microbiol. 66: 164-173.
Gaballa, A., T. Wang, R.W. Ye, and J.D. Helmann. (2002). Functional analysis of the Bacillus subtilis Zur regulon. J. Bacteriol. 184: 6508-6514.
Gadsby, D.C., P. Vergani, and L. Csanády. (2006). The ABC protein turned chloride channel whose failure causes cystic fibrosis. Nature 440: 477-483.
Garault, P., D. Le Bars, C. Besset, and V. Monnet. (2002). Three oligopeptide-binding proteins are involved in the oligopeptide transport of Streptococcus thermophilus. J. Biol. Chem. 277: 32-39.
Garrigues, A., A.E. Escargueil, and S. Orlowski. (2002). The multidrug transporter, P-glycoprotein, actively mediates cholesterol redistribution in the cell membrane. Proc. Natl. Acad. Sci. USA 99: 10347-10352.
Gebhard, S. and G.M. Cook. (2008). Differential regulation of high-affinity phosphate transport systems of Mycobacterium smegmatis: identification of PhnF, a repressor of the phnDCE operon. J. Bacteriol. 190: 1335-1343.
Gerber, S., M. Comellas-Bigler, B.A. Goetz, and K.P. Locher. (2008). Structural basis of trans-inhibition in a molybdate/tungstate ABC transporter. Science 321: 246-250.
Gimmestad, M., M. Steigedal, H. Ertesvåg, S. Moreno, B.E. Christensen, G. Espín, and S. Valla. (2006). Identification and characterization of an Azotobacter vinelandii type I secretion system responsible for export of the AlgE-type mannuronan C-5-epimerases. J. Bacteriol. 188: 5551-5560.
Glaser, P., H. Sakamoto, J. Bellalou, A. Ullmann, and A. Danchin. (1988). Secretion of cyclolysin, the calmodulin-sensitive adenylate cyclase-haemolysin bifunctional protein of Bordetella pertussis. EMBO. J. 7: 3997-4004.
Golin, J., Z.N. Kon, C.P. Wu, J. Martello, L. Hanson, S. Supernavage, S.V. Ambudkar, and Z.E. Sauna. (2007). Complete inhibition of the Pdr5p multidrug efflux pump ATPase activity by its transport substrate clotrimazole suggests that GTP as well as ATP may be used as an energy source. Biochemistry 46: 13109-13119.
Gompf, S., A. Zutz, M. Hofacker, W. Haase, C. van der Does, and R. Tampé. (2007). Switching of the homooligomeric ATP-binding cassette transport complex MDL1 from post-translational mitochondrial import to endoplasmic reticulum insertion. FEBS J. 274: 5298-5310.
González-Pastor, J.E., E.C. Hobbs, and R. Losick. (2003). Cannibalism by sporulating bacteria. Science 301: 510-513.
Goodman, C.D., P. Casati, and V. Walbot. (2004). A multidrug resistance-associated protein involved in anthocyanin transport in Zea mays. Plant Cell 16: 1812-1826.
Gottesman, M.M., C.A. Hrycyna, P.V. Schoenlein, U.A. Germann, and I. Pastan. (1995). Genetic analysis of the multidrug transporter. Annu Rev Genet 29: 607-649.
Gottschalk, B., G. Bröker, M. Kuhn, S. Aymanns, U. Gleich-Theurer, and B. Spellerberg. (2006). Transport of multidrug resistance substrates by the Streptococcus agalactiae hemolysin transporter. J. Bacteriol. 188: 5984-5992.
Green, R.M., F. Hoda, and K.L. Ward. (2000). Molecular cloning and characterization of the murine bile salt export pump. Gene 241: 117-123.
Grigoras, I., M. Lazard, P. Plateau, and S. Blanquet. (2008). Functional characterization of the Saccharomyces cerevisiae ABC-transporter Yor1p overexpressed in plasma membranes. Biochim. Biophys. Acta. 1778: 68-78.
Guo, Y., E. Kotova, Z.S. Chen, K. Lee, E. Hopper-Borge, M.G. Belinsky, and G.D. Kruh. (2003). MRP8, ATP-binding cassette C11 (ABCC11), is a cyclic nucleotide efflux pump and a resistance factor for fluoropyrimidines 2',3'-dideoxycytidine and 9'-(2'-phosphonylmethoxyethyl)adenine. J. Biol. Chem. 278: 29509-29514.
Haimeur, A., R.G. Deeley, and S.P. Cole. (2002). Charged amino acids in the sixth transmembrane helix of multidrug resistance protein 1 (MRP1/ABCC1) are critical determinants of transport activity. J. Biol. Chem. 277: 41326-41333.
Hammond, C.L., R. Marchan, S.M. Krance, and N. Ballatori. (2007). Glutathione export during apoptosis requires functional multidrug resistance-associated proteins. J. Biol. Chem. 282: 14337-14347.
Hanekop, N., M. Höing, L. Sohn-Bösser, M. Jebbar, L. Schmitt, and E. Bremer. (2007). Crystal structure of the ligand-binding protein EhuB from Sinorhizobium meliloti reveals substrate recognition of the compatible solutes ectoine and hydroxyectoine. J. Mol. Biol. 374: 1237-1250.
Haney, D.Q. (1999). New class of antibiotics may help doctors overcome resistant germs. Assoc. Press.
Hashimoto, Y., N. Li, H. Yokoyama, and T. Ezaki. (1993). Complete nucleotide sequence and molecular characterization of ViaB region encoding Vi antigen in Salmonella typhi. J. Bacteriol. 175: 4456-4465.
Hazlett, K.R., F. Rusnak, D.G. Kehres, S.W. Bearden, C.J. La Vake, M.E. La Vake, M.E. Maguire, R.D. Perry, and J.D. Radolf. (2003). The Treponema pallidum tro operon encodes a multiple metal transporter, a zinc-dependent transcriptional repressor, and a semi-autonomously expressed phosphoglycerate mutase. J. Biol. Chem. 278: 20687-20694.
Hebbeln, P., D.A. Rodionov, A. Alfandega, and T. Eitinger. (2007). Biotin uptake in prokaryotes by solute transporters with an optional ATP-binding cassette-containing module. Proc. Natl. Acad. Sci. USA 104: 2909-2914.